Pathway: Glycosaminoglycan biosynthesis - heparan sulfate / heparin - Homo sapiens (human)
KEGG pathway hsa00534
Organism: Homo sapiens (human) (Eukaryotes > Animals > Mammals > Primates)
Class: Metabolism > Glycan biosynthesis and metabolism

Heparan sulfate (HS) and heparin (Hep) are glycosaminoglycans with repeating disaccharide units that consist of alternating residues of alpha-D-glucosamine (GlcN) and uronic acid, the latter being either beta-D-glucuronic acid (GlcA) or alpha-L-iduronic acid (IdoA). In these sugar residues, sulfation modification may be performed at various positions. Structural studies show that Hep possesses a higher degree of sulfation than HS. The biosynthesis of HS/Hep occurs with the addition of the first GlcNAc residue by EXTL3 glycosyltransferase after completion of tetrasaccharide linkage region attached to serine residue of a core protein. The chain polymeraization is then catalyzed by EXT1 and EXT2 transferases. As the chain polymerizes, HS/Hep undergoes a series of modification reactions including N-deacetylation, N-sulfation, epimerization, and subsequently O-sulfation. As final products of biosynthesis, HS is present in the form of hepran sulfate proteoglycan (HSPG) whereas Hep exists as a sugar chain without a core protein. The proteoglycan families with HS, as well as CS (chondroitin sulfate), DS (dermatan sulfate), and KS (keratan sulfate), are composed of two main types depending on the subcellular locations: cell membrane and extracellular matrix. HS/Hep has been shown to bind to a variety of molecules, such as growth factors, chemokines, morphogens, and extracellular matrix components.

Glycosaminoglycan biosynthesis, linkage tetrasaccharide (module M00057, complete in this genome)
1) [Protein]-L-serine => (Xyl)1 (Ser)1. UDP-D-xylose + [Protein]-L-serine <=> UDP + G00154 (R05925, EC 2.4.2.26). Catalysed by protein xylosyltransferase: XYLT1 (64131), XYLT2 (64132).
2) (Xyl)1 (Ser)1 => (Gal)1 (Xyl)1 (Ser)1. UDP-D-galactose + G00154 <=> UDP + G00155 (R05926, EC 2.4.1.133). Catalysed by xylosylprotein 4-beta-galactosyltransferase: B4GALT7 (11285).
3) (Gal)1 (Xyl)1 (Ser)1 => (Gal)2 (Xyl)1 (Ser)1. UDP-D-galactose + G00155 <=> UDP + G00156 (R05927, EC 2.4.1.134). Catalysed by galactosylxylosylprotein 3-beta-galactosyltransferase: B3GALT6 (126792).
4) (Gal)2 (Xyl)1 (Ser)1 => (Gal)2 (GlcA)1 (Xyl)1 (Ser)1. UDP-D-glucuronate + G00156 <=> UDP + G00157 (R05928, EC 2.4.1.135). Catalysed by galactosylgalactosylxylosylprotein 3-beta-glucuronosyltransferase 3: B3GAT3 (26229).

Glycosaminoglycan biosynthesis, heparan sulfate backbone (module M00059, complete in this genome)
1) (Gal)2 (GlcA)1 (Xyl)1 (Ser)1 => (Gal)2 (GlcA)1 (GlcNAc)1 (Xyl)1 (Ser)1. UDP-N-acetyl-D-glucosamine + G00157 <=> UDP + G00162 (R05930, EC 2.4.1.223). Catalysed by alpha-1,4-N-acetylglucosaminyltransferase EXTL2: EXTL2 (2135); alpha-1,4-N-acetylglucosaminyltransferase EXTL3: EXTL3 (2137).
2) (Gal)2 (GlcA)1 (GlcNAc)1 (Xyl)1 (Ser)1 => (Gal)2 (GlcA)2 (GlcNAc)1 (Xyl)1 (Ser)1. UDP-D-glucuronate + G00162 <=> UDP + G00163 (R05935, EC 2.4.1.225). Catalysed by glucuronyl/N-acetylglucosaminyl transferase EXT1: EXT1 (2131); glucuronyl/N-acetylglucosaminyl transferase EXT2: EXT2 (2132).
3) (Gal)2 (GlcA)2 (GlcNAc)1 (Xyl)1 (Ser)1 => (Gal)2 (GlcA)2 (GlcNAc)2 (Xyl)1 (Ser)1. UDP-N-acetyl-D-glucosamine + G00163 <=> UDP + G00164 (R05936, EC 2.4.1.224). Catalysed by alpha-1,4-N-acetylglucosaminyltransferase EXTL1: EXTL1 (2134); alpha-1,4-N-acetylglucosaminyltransferase EXTL3: EXTL3.

Further reactions
- G00164 + UDP-D-glucuronate <=> G00165 + UDP (R10138, EC 2.4.1.225). Catalysed by glucuronyl/N-acetylglucosaminyl transferase EXT1: EXT1; glucuronyl/N-acetylglucosaminyl transferase EXT2: EXT2.
- G00165 + UDP-N-acetyl-D-glucosamine <=> G13062 + UDP (R10139, EC 2.4.1.224). Catalysed by glucuronyl/N-acetylglucosaminyl transferase EXT1: EXT1; glucuronyl/N-acetylglucosaminyl transferase EXT2: EXT2.

Other genes on the map
- HS3ST5 (222537): heparan sulfate-glucosamine 3-sulfotransferase 5 [K08104; EC 2.8.2.23]
- GLCE (26035): glucuronic acid epimerase [K01793; EC 5.1.3.17]
- HS6ST3 (266722): heparan sulfate 6-O-sulfotransferase 3 [K08103; EC 2.8.2.-]
- NDST1 (3340): N-deacetylase and N-sulfotransferase 1 [K02576; EC 3.5.1.-, 2.8.2.8]
- NDST4 (64579): N-deacetylase and N-sulfotransferase 4 [K02579; EC 3.5.1.-, 2.8.2.8]
- NDST2 (8509): N-deacetylase and N-sulfotransferase 2 [K02577; EC 3.5.1.-, 2.8.2.8]
- HS6ST2 (90161): heparan sulfate 6-O-sulfotransferase 2 [K08102; EC 2.8.2.-]
- NDST3 (9348): N-deacetylase and N-sulfotransferase 3 [K02578; EC 3.5.1.-, 2.8.2.8]
- HS6ST1 (9394): heparan sulfate 6-O-sulfotransferase 1 [K02514; EC 2.8.2.-]
- HS2ST1 (9653): heparan sulfate 2-O-sulfotransferase 1 [K02513; EC 2.8.2.-]
- HS3ST3B1 (9953): heparan sulfate-glucosamine 3-sulfotransferase 3B1 [K07809; EC 2.8.2.30]
- HS3ST3A1 (9955): heparan sulfate-glucosamine 3-sulfotransferase 3A1 [K07809; EC 2.8.2.30]
- HS3ST2 (9956): heparan sulfate-glucosamine 3-sulfotransferase 2 [K07808; EC 2.8.2.29]
- HS3ST1 (9957): heparan sulfate-glucosamine 3-sulfotransferase 1 [K01024; EC 2.8.2.23]

Compounds on the reference map, across all species
Acetate; 3'-Phosphoadenylyl sulfate; Adenosine 3',5'-bisphosphate; [Protein]-L-serine; (Xyl)1 (Ser)1; (Gal)1 (Xyl)1 (Ser)1; (Gal)2 (Xyl)1 (Ser)1; (Gal)2 (GlcA)1 (Xyl)1 (Ser)1; (Gal)2 (GlcA)1 (GlcNAc)1 (Xyl)1 (Ser)1; (Gal)2 (GlcA)2 (GlcNAc)1 (Xyl)1 (Ser)1; (Gal)2 (GlcA)2 (GlcNAc)2 (Xyl)1 (Ser)1

Modules complete in this genome
- Glycosaminoglycan biosynthesis, linkage tetrasaccharide (M00057)
- Glycosaminoglycan biosynthesis, heparan sulfate backbone (M00059)

Network elements
- Glycosaminoglycan biosynthesis, linkage tetrasaccharide (N01574): Protein-Ser -- XYLT1/2 >> B4GALT7 >> B3GALT6 >> B3GAT3 -> G00157
- Heparan sulfate biosynthesis (N01582): G00157 -- EXTL2/3 >> EXT1/2 >> EXTL1/3 >> NDST >> GLCE >> HS6ST1 -> Heparan_sulfate

Related pathways
- Glycosaminoglycan degradation

References
- Kim BT et al. Human tumor suppressor EXT gene family members EXTL1 and EXTL3 encode alpha 1,4- N-acetylglucosaminyltransferases that likely are involved in heparan sulfate/ heparin biosynthesis. Proc Natl Acad Sci U S A 98:7176-81 (2001) doi:10.1073/pnas.131188498
- Kitagawa H et al. The tumor suppressor EXT-like gene EXTL2 encodes an alpha1, 4-N-acetylhexosaminyltransferase that transfers N-acetylgalactosamine and N-acetylglucosamine to the common glycosaminoglycan-protein linkage region. The key enzyme for the chain initiation of heparan sulfate. J Biol Chem 274:13933-7 (1999) doi:10.1074/jbc.274.20.13933
- Lind T et al. The putative tumor suppressors EXT1 and EXT2 are glycosyltransferases required for the biosynthesis of heparan sulfate. J Biol Chem 273:26265-8 (1998) PMID:9756849
- Li JP et al. Characterization of the D-glucuronyl C5-epimerase involved in the biosynthesis of heparin and heparan sulfate. J Biol Chem 276:20069-77 (2001) doi:10.1074/jbc.M011783200
- Habuchi O. Diversity and functions of glycosaminoglycan sulfotransferases. Biochim Biophys Acta 1474:115-27 (2000) doi:10.1016/S0304-4165(00)00016-7
- Rosenberg RD et al. Heparan sulfate proteoglycans of the cardiovascular system. Specific structures emerge but how is synthesis regulated? J Clin Invest 99:2062-70 (1997) PMID:9151776
- Liu J et al. Expression of heparan sulfate D-glucosaminyl 3-O-sulfotransferase isoforms reveals novel substrate specificities. J Biol Chem 274:5185-92 (1999) PMID:9988768
- Shukla D et al. A novel role for 3-O-sulfated heparan sulfate in herpes simplex virus 1 entry. Cell 99:13-22 (1999) doi:10.1016/S0092-8674(00)80058-6
- Moon AF et al. Structural analysis of the sulfotransferase (3-o-sulfotransferase isoform 3) involved in the biosynthesis of an entry receptor for herpes simplex virus 1. J Biol Chem 279:45185-93 (2004) doi:10.1074/jbc.M405013200
- Chen J and Liu J. Characterization of the structure of antithrombin-binding heparan sulfate generated by heparan sulfate 3-O-sulfotransferase 5. Biochim Biophys Acta 1725:190-200 (2005) doi:10.1016/j.bbagen.2005.06.012
